Pathway: S-adenosyl-L-methionine biosynthesis
Organism: Shewanella sediminis (strain HAW-EB3)

Class: Amino-acid biosynthesis

Sub-pathway: S-adenosyl-L-methionine from L-methionine
Step 1 of 1: S-adenosylmethionine synthase, gene metK (Ssed_0873), UniProt A8FRL1, EC 2.5.1.6
  L-methionine + ATP + H2O = S-adenosyl-L-methionine + phosphate + diphosphate [RHEA:21080]
  Cofactors: Mg(2+), K(+)
  Location: Cytoplasm
  Evidence for the pathway: by sequence model
